Organism: Clostridium botulinum A str. ATCC 3502
Source: RegPrecise 3
Regulator type: RNA regulatory element
Size: 1 genes in 1 operons
Method: comparative genomics reconstruction; positions are relative to the first gene's start codon

Regulated operons:
Operon CBO2829
  Element: GGGACTAGATAGCTA... at -185 (score 43.6)
  CBO2829: hypothetical protein

Regulon: ykkC-yxkD regulon
Biological process: Multidrug resistance
Regulator family: RF00442
Regulog: ykkC-yxkD - Clostridiaceae
